EC 2.7.11.12: cGMP-dependent protein kinase (BRENDA) (part 6 of 6)

Wilson, T.J.; Zamler, D.B.; Doherty, R.; Castro, M.G.; Lowenstein, P.R. Reversibility of glioma stem cells phenotypes explains their complex in vitro and in vivo behavior Discovery of a novel neurosphere-specific enzyme, cGMP-dependent protein kinase 1, using the genomic landscape of human glioma stem cells as a discovery tool (2016), Oncotarget, 7, 63020-63041 .
Organisms: Homo sapiens
Natural substrates and products: ATP + GluA1 protein -> ADP + GluA1 phosphoprotein
Activators (+): 8-Br-PET-cGMP (highly specific activator of both the A and B isoforms of cGMP-dependent protein kinase I); cGMP
Function: physiological function (stimulation of enzyme activity preferentially reduces cell viability in the sphere phenotype of glioblastoma cells)
Source tissue: glioblastoma cell; HF-2303 cell; IN-2045 cell; IN-859 cell; MGG-8 cell
Names used: cGMP-dependent protein kinase 1; PRKG1

El Bakkouri, M.; Kouidmi, I.; Wernimont, A.K.; Amani, M.; Hutchinson, A.; Loppnau, P.; Kim, J.J.; Flueck, C.; Walker, J.R.; Seitova, A.; Senisterra, G.; Kakihara, Y.; Kim, C.; Blackman, M.J.; Calmettes, C.; Baker, D.A.; Hui, R. Structures of the cGMP-dependent protein kinase in malaria parasites reveal a unique structural relay mechanism for activation (2019), Proc. Natl. Acad. Sci. USA, 116, 14164-14173 .
Organisms: Plasmodium falciparum, Plasmodium vivax, Plasmodium vivax Salvador
Protein: PKG (Q8I719) [Plasmodium falciparum]; PKG (A5K0N4) [Plasmodium vivax, Plasmodium vivax Salvador]
Activators (+): cGMP [Plasmodium vivax, Plasmodium falciparum]
Variants: E589A (inactive) [Plasmodium vivax, Plasmodium falciparum]
Subunits: dimer (x-ray crystallography) [Plasmodium falciparum]; homodimer (x-ray crystallography) [Plasmodium vivax]
Crystal structure: sitting drop vapor diffusion method, apoenzyme using 10% (w/v) PEG 5000 monomethyl ether, 5% (w/v) tascimate, 0.1 M HEPES, 15 mM spermidine (pH 7.0), and 25% (v/v) glycerol, enzyme bound to AMPPNP using 18.2% (w/v) PEG 3350, 0.1 M HEPES (pH 7.0) [Plasmodium vivax]; sitting drop vapor diffusion method, using 0.4 M L-proline, 10% poly(ethylene glycol) 3350, 0.1 M HEPES (pH 7.8), and 15% (w/v) ethylene glycol [Plasmodium falciparum]
Cloning: expressed in Escherichia coli BL21(DE3) cells [Plasmodium vivax, Plasmodium falciparum]
Purification: nickel bead chromatography and Superdex 200 gel filtration [Plasmodium vivax, Plasmodium falciparum]
Names used: cyclic guanosine-3',5'-monophosphate-dependent protein kinase [Plasmodium vivax, Plasmodium falciparum]; PKG [Plasmodium vivax, Plasmodium falciparum]; protein kinase G [Plasmodium vivax, Plasmodium falciparum]

Spinelli, V.; Vona, A.; Corti, F.; Diolaiuti, L.; Zanardelli, M.; Sartiani, L.; Failli, P. Role of nitric oxide, nitric oxide synthase, soluble guanylyl cyclase, and cGMP-dependent protein kinase I in mouse stem cell cardiac development (2016), Stem Cells Int., 2016, 2868323 .
Organisms: Mus musculus
Substrates and products: ATP + serine/threonine protein -> ADP + serine/threonine phosphorylated protein
Activators (+): 1,4:3,6-dianhydro-D-glucitol 5-nitrate (isosorbide mononitrate); cGMP; S-nitroso-N-acetyl-DL-penicillamine; Sp-8-pCPT-PET-cGMPS (the compound significantly increases protein phosphorylation by 250%)
Inhibitors (-): KT5823 (selective inhibitor of isoform PKG-I)
Function: malfunction (blockade of isoform PKG-I strongly slows cardiogenesis)
Source tissue: CGR-8 cell; embryonic stem cell
Names used: cGMP activated protein kinase I; cGMP-dependent protein kinase I; PKG-I; PRKG1; protein kinase G type I